Oxidative phosphorylation in Salmonella enterica subsp. enterica serovar Typhimurium str. LT2
Subsystem of OptFlux repository model iRR1083, a genome-scale metabolic model of Salmonella enterica subsp. enterica serovar Typhimurium str. LT2. It holds 25 reactions and 47 genes.

- ADP [cytosol] + Phosphate [cytosol] + 4 H [extra_organism] ⇌ ATP [cytosol] + 3 H [cytosol] + H2O [cytosol]. ATP synthase four protons for one ATP (EC 3.6.3.14), encoded by (atpF [STM3869] and atpE [STM3870] and atpB [STM3871]) and (atpC [STM3864] and atpD [STM3865] and atpG [STM3866] and atpA [STM3867] and atpH [STM3868]) and atpI [STM3872].
- gamma butyrobetainyl CoA + L Carnitine ⇌ Carnitinyl CoA + gamma butyrobetaine in the cytosol. gamma butyrobetainyl CoA carnitine CoA transferase (EC 2.8.3.21), encoded by caiB [STM0072].
- L Carnitine + crotonobetainyl CoA ⇌ Carnitinyl CoA + crotonobetaine in the cytosol. crotonobetainyl CoA carnitine CoA transferase (EC 2.8.3.21), encoded by caiB [STM0072].
- Carnitinyl CoA ⇌ crotonobetainyl CoA + H2O in the cytosol. Carnityl CoA dehydratse (EC 4.2.1.149), encoded by caiD [STM0070].
- 2 H [cytosol] + 0.5 O2 [cytosol] + Ubiquinol 8 [cytosol] → H2O [cytosol] + Ubiquinone 8 [cytosol] + 2 H [extra_organism]. cytochrome oxidase bd ubiquinol 8 2 protons, encoded by cydA [STM0740] and cydB [STM0741].
- 2.5 H [cytosol] + 0.5 O2 [cytosol] + Ubiquinol 8 [cytosol] → H2O [cytosol] + Ubiquinone 8 [cytosol] + 2.5 H [extra_organism]. cytochrome oxidase bo3 ubiquinol 8 25 protons, encoded by cyoD [STM0440] and cyoC [STM0441] and cyoB [STM0442] and cyoA [STM0443].
- sn Glycerol 3 phosphate + Ubiquinone 8 → Dihydroxyacetone phosphate + Ubiquinol 8 in the cytosol. glycerol 3 phosphate dehydrogenase ubiquinone 8 (EC 1.1.99.5), encoded by glpD [STM3526] or (glpA [STM2284] and glpB [STM2285] and glpC [STM2286]).
- Ubiquinone 8 [cytosol] + D Glucose [extra_organism] + H2O [extra_organism] → Ubiquinol 8 [cytosol] + D Gluconate [extra_organism] + H [extra_organism]. Glucose dehydrogenase ubiquinone 8 as acceptor, encoded by gcd [STM0169].
- 2 H [cytosol] + H2 [cytosol] + Ubiquinone 8 [cytosol] → Ubiquinol 8 [cytosol] + 2 H [extra_organism]. hydrogenase ubiquinone 8 2 protons (EC 1.18.99.1), encoded by (STM1786 and STM1787 and STM1788) or (hybC [STM3147] and hypO [STM3150]).
- H + Nicotinamide adenine dinucleotide reduced + Ubiquinone 8 → Nicotinamide adenine dinucleotide + Ubiquinol 8 in the cytosol. NADH dehydrogenase ubiquinone 8 (EC 1.6.5.3), encoded by ndh [STM1211].
- 2 H [cytosol] + Nitrate [cytosol] + Ubiquinol 8 [cytosol] → H2O [cytosol] + Nitrite [cytosol] + Ubiquinone 8 [cytosol] + 2 H [extra_organism]. Nitrate reductase Ubiquinol 8 (EC 1.7.99.4), encoded by (narI [STM1761] and narJ [STM1762] and narH [STM1763] and narG [STM1764]) or (narZ [STM1577] and narY [STM1578] and narW [STM1579] and narV [STM1580]).
- H2O + Pyruvate + Ubiquinone 8 → Acetate + CO2 + Ubiquinol 8 in the cytosol. pyruvate oxidase (EC 1.2.2.2), encoded by poxB [STM0935].
- Nicotinamide adenine dinucleotide reduced [cytosol] + Nicotinamide adenine dinucleotide phosphate [cytosol] + 2 H [extra_organism] → 2 H [cytosol] + Nicotinamide adenine dinucleotide [cytosol] + Nicotinamide adenine dinucleotide phosphate reduced [cytosol]. NAD P transhydrogenase (EC 1.6.1.1), encoded by pntA [STM1479] and pntB [STM1480].
- Nicotinamide adenine dinucleotide + Nicotinamide adenine dinucleotide phosphate reduced → Nicotinamide adenine dinucleotide reduced + Nicotinamide adenine dinucleotide phosphate in the cytosol. NAD transhydrogenase, encoded by (pntA [STM1479] and pntB [STM1480]) or udhA [STM4126].
- sn Glycerol 3 phosphate + Menaquinone 8 → Dihydroxyacetone phosphate + Menaquinol 8 in the cytosol. glycerol 3 phosphate dehydrogenase menaquinone 8 (EC 1.1.99.5), encoded by glpA [STM2284] and glpB [STM2285] and glpC [STM2286].
- 2 H [cytosol] + Menaquinol 8 [cytosol] + Nitrate [cytosol] → H2O [cytosol] + Menaquinone 8 [cytosol] + Nitrite [cytosol] + 2 H [extra_organism]. Nitrate reductase Menaquinol 8, encoded by (narI [STM1761] and narJ [STM1762] and narH [STM1763] and narG [STM1764]) or (narZ [STM1577] and narY [STM1578] and narW [STM1579] and narV [STM1580]).
- 2 H [cytosol] + H2 [cytosol] + Menaquinone 8 [cytosol] → Menaquinol 8 [cytosol] + 2 H [extra_organism]. Hydrogenase menaquinone8 2 protons (EC 1.18.99.1), encoded by (hybC [STM3147] and hypO [STM3150]) or (STM1786 and STM1787 and STM1788).
- Menaquinol 8 [cytosol] + H [extra_organism] + Trimethylamine N oxide [extra_organism] → Menaquinone 8 [cytosol] + H2O [extra_organism] + Trimethylamine [extra_organism]. Trimethylamine N oxide reductase menaquinol 8, encoded by (dmsA [STM0964] and dmsB [STM0965] and dmsC [STM0966]) or (torA [STM3822] and torC [STM3823]).
- H + Menaquinone 8 + Nicotinamide adenine dinucleotide reduced → Menaquinol 8 + Nicotinamide adenine dinucleotide in the cytosol. NADH dehydrogenase menaquinone 8 0 protons (EC 1.6.5.3), encoded by ndh [STM1211].
- 2 Demethylmenaquinone 8 + sn Glycerol 3 phosphate → 2 Demethylmenaquinol 8 + Dihydroxyacetone phosphate in the cytosol. glycerol 3 phosphate dehydrogenase demethylmenaquinone 8 (EC 1.1.99.5), encoded by glpA [STM2284] and glpB [STM2285] and glpC [STM2286].
- 2 Demethylmenaquinol 8 [cytosol] + H [extra_organism] + Trimethylamine N oxide [extra_organism] → 2 Demethylmenaquinone 8 [cytosol] + H2O [extra_organism] + Trimethylamine [extra_organism]. Trimethylamine N oxide reductase demethylmenaquinol 8, encoded by (dmsA [STM0964] and dmsB [STM0965] and dmsC [STM0966]) or (torA [STM3822] and torC [STM3823]).
- 2 Demethylmenaquinone 8 [cytosol] + 2 H [cytosol] + H2 [cytosol] → 2 Demethylmenaquinol 8 [cytosol] + 2 H [extra_organism]. Hydrogenase Demethylmenaquinone 8 2 protons (EC 1.18.99.1), encoded by (STM1786 and STM1787 and STM1788) or (hybC [STM3147] and hypO [STM3150]).
- 2 Demethylmenaquinone 8 + H + Nicotinamide adenine dinucleotide reduced → 2 Demethylmenaquinol 8 + Nicotinamide adenine dinucleotide in the cytosol. NADH dehydrogenase demethylmenaquinone 8 0 protons (EC 1.6.5.3), encoded by ndh [STM1211].
- Hydrogen peroxide + Reduced thioredoxin → 2 H2O + Oxidized thioredoxin in the cytosol. thiol peroxidase, encoded by tpx [STM1682].
- H + Nicotinamide adenine dinucleotide phosphate reduced + Oxidized thioredoxin → Nicotinamide adenine dinucleotide phosphate + Reduced thioredoxin in the cytosol. thioredoxin reductase NADPH (EC 1.8.1.9), encoded by trxB [STM0958].

Genes: atpF, atpE, atpB, atpC, atpD, atpG, atpA, atpH, atpI, caiB, caiD, cydA, cydB, cyoD, cyoC, cyoB, cyoA, glpD, glpA, glpB, glpC, gcd, STM1786, STM1787, STM1788, hybC, hypO, ndh, narI, narJ, narH, narG, narZ, narY, narW, narV, poxB, pntA, pntB, udhA, tpx, dmsA, dmsB, dmsC, torA, torC, trxB